The Mechanical Nociceptor, Piezo (Piezo) Family (TC 1.A.75)

Transporter Classification Database family. Class 1: Channels/Pores; subclass 1.A: α-Type Channels. 26 transport systems.

1.A.75.1.1  Piezo1 (FAM38a) mechanosensitive ion channel of 2521 aas and ~ 38 TMSs in a 4 x 9 + 2 TMS arrangement. The protein has a C-terminal DUF3595 (pfam 12166) domain (Coste et al., 2010). Fam38A expression may cause increased cell migration and metastasis in lung tumours (McHugh et al. 2012). It is imporatnt for gastrointestinal tract function (Alcaino et al. 2017). A high-resolution cryo-electron microscopy structure of the mouse Piezo1 trimer has been determined (Saotome et al. 2017). The detergent-solubilized complex adopts a three-blade propeller shape with a curved transmembrane region containing at least 26 transmembrane helices per protomer. The flexible propeller blades can adopt distinct conformations, and consist of a series of four-TMS bundles termed 'Piezo repeats'. Carboxy-terminal domains line the central ion pore, and the channel is closed by constrictions in the cytosol. A kinked helical beam and anchor domain link the Piezo repeats to the pore, and are poised to control gating allosterically (Saotome et al. 2017). The Piezo1 pore remains fully open if only one subunit is activated, for example by binding the agonist, Yoda1 (Lacroix et al. 2018). The channel mediates uterine artery shear stress mechanotransduction and vasodilation during pregnancy (John et al. 2018). The channel can transport alkali monovalent cations (Na+, K+, Rb+, Cs+ and Li+ as well as Ca2+, tetramethyl ammonium and tetraethyl ammonium, although these last four cations are transported at slow rates (Gnanasambandam et al. 2017). Agonist-induced Piezo1 activation promotes mitochondrial-dependent apoptosis in vascular smooth muscle cells (Yin et al. 2022). Piezo1 is the stretch activated Ca2+ channel in red blood cells that mediates homeostatic volume control. Vaisey et al. 2022 studied the organization of Piezo1 in red blood cells. Piezo1 adopts a non-uniform distribution on the red blood cell surface, with a bias toward the biconcave 'dimple'. Trajectories of diffusing Piezo1 molecules, which exhibit confined Brownian diffusion on short timescales and hopping on long timescales, also reflect a bias toward the dimple. This bias can be explained by 'curvature coupling' between the intrinsic curvature of the Piezo dome and the curvature of the red blood cell membrane. Piezo1 does not form clusters with itself, nor does it colocalize with F-actin, Spectrin, or the Gardos channel. Thus, Piezo1 exhibits the properties of a force-through-membrane sensor of curvature and lateral tension in the red blood cell (Vaisey et al. 2022). Mechanosensitive Piezo1 channels trigger migraine pain in trigeminal nociceptive neurons (Della Pietra et al. 2023). Gain-of-function mutations in PIEZO1 cause dehydrated hereditary stomatocytosis (DHS) or hereditary xerocytosis, an autosomal dominant hemolytic anemia characterized by high reticulocyte count, a tendency to macrocytosis, and mild jaundice, as well as by other variably penetrant clinical features, such as perinatal edema, severe thromboembolic complications after splenectomy, and hepatic iron overload (Andolfo et al. 2023). Mechanical stretching induces fibroblast apoptosis by activating Piezo1 and then destroying the actin cytoskeleton (Li et al. 2023). Force-induced motions of the PIEZO1 blade have been probed with fluorimetry (Ozkan et al. 2023). Low-intensity fluid shear stress causes a unique form of mechanical stress to the cell. A light-gated mouse PIEZO1 channel, in which an azobenzene-based photoswitch covalently tethered to an engineered cysteine, Y2464C, localized at the extracellular apex of the TMS 38, rapidly triggers channel gating upon 365-nm-light irradiation. Peralta et al. 2023 provided evidence that this light-gated channel recapitulates mechanically-activated PIEZO1 functional properties, and show that light-induced molecular motions are similar to those evoked mechanically. GenEPi is a genetically-encoded fluorescent reporter for non-invasive optical monitoring of Piezo1-dependent activity. Yaganoglu et al. 2023 demonstrated that GenEPi has high spatiotemporal resolution for Piezo1-dependent stimuli from the single-cell level to that of the entire organism. GenEPi reveals transient, local mechanical stimuli in the plasma membrane of single cells, resolves repetitive contraction-triggered stimulation of beating cardiomyocytes within microtissues, and allows for robust and reliable monitoring of Piezo1-dependent activity in vivo (Yaganoglu et al. 2023). Membrane stretch provides a mechanism for activation of PIEZO1 channels in chondrocytes (Savadipour et al. 2023). Zhou et al. 2023 found that MyoD (myoblast determination)-family inhibitor proteins (MDFIC and MDFI) are PIEZO1/2 interacting partners. These transcriptional regulators bind to PIEZO1/2 channels, regulating channel inactivation. Using single-particle cryoEM, the authors mapped the interaction site in MDFIC to a lipidated, C-terminal helix that inserts laterally into the PIEZO1 pore module. These Piezo-interacting proteins fit all the criteria for auxiliary subunits, contribute to explaining the vastly different gating kinetics of endogenous Piezo channels observed in many cell types, and elucidate mechanisms potentially involved in human lymphatic vascular disease (Zhou et al. 2023). PIEZO1 is a distal nephron mechanosensor and is required for flow-induced K+ secretion (Carrisoza-Gaytan et al. 2024). The role and mechanism of PIEZO1 as a mechanical sensor in cardiovascular development, homeostasis, and disease processes, including embryo survival, angiogenesis, cardiac development repair, vascular inflammation, lymphangiogenesis, blood pressure regulation, cardiac hypertrophy, cardiac fibrosis, ventricular remodeling, and heart failure have been reviewed (Jin et al. 2024). Pain is one of the most severe manifestations in knee osteoarthritis (KOA) patients. The inflammatory response mediated by Piezo1 causes the release of inflammatory mediators and pro-inflammatory factors leading to pain (He et al. 2024). Results suggest a previously unknown regulatory mechanism involving Piezo1 and influencing Glucagon-like peptide 1 (GLP-1) production in L epithelial cells, could offer new insights into diabetes treatments (Huang et al. 2024). Loading directionality plays a role on PIEZO1 expression and the early-stage healing process of peri-implant bone (Mao et al. 2024). Piezo1 enhances macrophage phagocytosis and pyrin activation to ameliorate fungal keratitis (Yang et al. 2025). Mechanical stretch promotes the migration of mesenchymal stem cells via the Piezo1/F-actin/YAP axis (Ma et al. 2025). Smooth muscle cell Piezo1 depletion results in impaired contractile properties in murine small bowel (Bautista et al. 2025). Piezo1 deletion mitigates diabetic cardiomyopathy by maintaining mitochondrial dynamics via the ERK/Drp1 pathway (Niu et al. 2025). Endothelial Piezo1 stimulates angiogenesis to offer protection against intestinal ischemia-reperfusion injury in mice (Wang et al. 2025). Mechanical activation of adipose tissue macrophages mediated by Piezo1 protects against diet-induced obesity by regulating sympathetic activity (Leng et al. 2025). A direct link between the loss of PIEZO1's mechanosensitivity and the pathophysiological phenotype of fetal hydrops raises the therapeutic potential of using PIEZO1 chemical activators to restore the mechanosensitivity of PIEZO1 missense mutants that are associated with genetic diseases such as GLD and hydrops fetalis (Jiang et al. 2025). Cryo-light microscopy with angstrom precision has deciphered structural conformations of PIEZO1 in its native state (Mazal et al. 2025). Piezo1 may play a role in heart failure because of its cytomechanical sensing to diverse cellular pathways (Wang et al. 2025).
  Example: Piezo1 of Homo sapiens (Q92508) [Animals]
  Substrates: ion, calcium(2+), lithium(1+), sodium(1+), potassium(1+), rubidium(1+), caesium(1+), cation, tetramethylammonium, tetraethylammonium
  Proteins: PIEZO1 (Q92508) - Piezo-type mechanosensitive ion channel component 1 - Homo sapiens (Human) - 39 TMS - Endoplasmic reticulum membrane / Multi-pass membrane protein; MDFIC (Q9P1T7) - MyoD family inhibitor domain-containing protein - Homo sapiens (Human) - 1 TMS - Cytoplasm; MDFI (Q99750) - MyoD family inhibitor - Homo sapiens (Human) - 1 TMS
  PMIDs: 15616553, 16854388, 9039502, 15489334, 17081983, 16565220, 19007248, 18669648, 19349973, 19690332, 19608861, 20016066
  Pfam: PF12166

1.A.75.1.2  Piezo2 (FAM38b) of 2,752 aas and 37 TMSs in a 4 x 9 + 1 TMS arrangement. It is the major transducer of mechanical force for touch sensation (Ranade et al. 2014) and is a rapidly adapting mechanically activated ion channel expressed in a subset of sensory neurons of the dorsal root ganglion and in cutaneous mechanoreceptors called Merkel cell neurite complexes. Ranade et al. 2014 showed that touch and pain are mediated by distinct receptors. Piezo2 mediates alloknesis (pathological sensations including itch of dry skin (Feng et al. 2018). In fact, PIEZO2 is a mechanosensitive cation channel that plays a key role in sensing touch, tactile pain, breathing and blood pressure. Wang et al. 2019 described the cryo-EM structure of mouse PIEZO2, which is a three-bladed, propeller-like trimer that comprises 114 TMSs (38 per protomer). TMSs 1-36 (TM1-36) are folded into nine tandem units of four transmembrane helices each to form the unusual non-planar blades. The three blades are collectively curved into a nano-dome of 28-nm diameter and 10-nm depth, with an extracellular cap-like structure embedded in the centre and a 9-nm-long intracellular beam connecting to the central pore. TMS38 and the C-terminal domain are surrounded by the anchor domain and TMS37, and they enclose the central pore with both transmembrane and cytoplasmic constriction sites. Structural comparison between PIEZO2 and its homologue PIEZO1 revealed that the transmembrane constriction site might act as a gate that is controlled by the cap domain (Wang et al. 2019). Up-regulation of Piezo2 in the pain afferent neurons following trigeminal nerve injury may play a role in the development of neuralgia (Liu et al. 2021). Altering expression of the genes encoding Kv1.1, Piezo2, and TRPA1 regulate the response of mechanosensitive muscle nociceptors (Nagaraja et al. 2021). Intrinsically disordered intracellular domains control key features of the mechanically-gated ion channel PIEZO2 (Verkest et al. 2022). Human cutaneous mechanoreceptors can perform mechanotransduction already during embryonic development (García-Mesa et al. 2022). Genetic alterations of Piezo2 have been reported in human cancer (Liu et al. 2022). Piezo2 transmembrane excitatory mechanosensitive ion channels have been identified as the principal mechanotransduction channels for proprioception (Sonkodi 2022). Mechanical distension/stretch in the colon provokes visceral hypersensitivity and pain. Xie et al. reported that mechanosensitive Piezo2 channels, expressed by TRPV1-lineage nociceptors, are involved in visceral mechanical nociception and hypersensitivity (Xie et al. 2023). Zhou et al. 2023 found that MyoD (myoblast determination)-family inhibitor proteins (MDFIC (246 aas and 2 - 3 C-terminal TMSs and MDFI ) are PIEZO1/2 interacting partners. These transcriptional regulators bind to PIEZO1/2 channels, regulating channel inactivation. Using single-particle cryoEM, the authors mapped the interaction site in MDFIC to a lipidated, C-terminal helix that inserts laterally into the PIEZO1 pore module. These Piezo-interacting proteins fit all the criteria for auxiliary subunits, contribute to explaining the vastly different gating kinetics of endogenous Piezo channels observed in many cell types, and elucidate mechanisms potentially involved in human lymphatic vascular disease (Zhou et al. 2023). PIEZO2 expression is an independent biomarker prognostic for gastric cancer and represents a potential therapeutic target (Zhang et al. 2024). Phosphatidic acid is an endogenous negative regulator of PIEZO2 channels and mechanical sensitivity (Gabrielle et al. 2024). TMC7, a non-mechanosensitive TMC (TC# 1.A.17.4.18)), inhibits Piezo2-dependent mechanosensation (West and Schneider 2024). Piezo2 is the principal mechanosensory ion channel responsible for proprioception, and acquired Piezo2 channelopathy is one principal gateway to pathophysiology (Sonkodi 2025).
  Example: PIEZO2 of Homo sapiens (Q9H5I5) + MDFIC or MDFI (Uniprot acc #s Q9P1T7 or Q99750), both of 246 aas with 2 - 3 C-terminal TMSs as auxillary proteins. [Animals]
  Substrates: ion, cation
  Proteins: PIEZO2 (Q9H5I5) - Piezo-type mechanosensitive ion channel component 2 - Homo sapiens (Human) - 37 TMS; MDFIC (Q9P1T7) - MyoD family inhibitor domain-containing protein - Homo sapiens (Human) - 1 TMS - Cytoplasm; MDFI (Q99750) - MyoD family inhibitor - Homo sapiens (Human) - 1 TMS
  PMIDs: 14702039, 16177791
  Pfam: PF12166

1.A.75.1.3  Piezo mechanosensitive ion channel of 2760 aas and ~38 TMSs in a 4 x 9 + 2 TMS arrangement (Kim et al., 2012)
  Example: Piezo (CG8486) of Drosophila melanogaster (Q9VLS3) [Animals]
  Substrates: ion
  Protein: Piezo (Q9VLS3) - CG8486, isoform D - Drosophila melanogaster (Fruit fly) - 39 TMS
  PMIDs: 12537572, 10731132
  Pfam: PF12166

1.A.75.1.4  Piezo protein homolog of 2462 aas and possibly 42 TMSs in an approximately 4 x 10 + 2 TMS arrangement. This piezo-like protein suppresses systemic movement of plant viruses in Arabidopsis thaliana (Zhang et al. 2019). It plays a role in root cap mechanotransduction (Fang et al. 2021) and modulates vacuole morphology during tip growth (Radin et al. 2021). Arabidopsis PIEZO1 localizes to the tonoplast and is required for vacuole tubulation in the tips of pollen tubes.
  Example: UP of Arabidodopsis thaliana (F4IN58) [., Plants]
  Substrates: cation
  Protein: At2g48060/At2g48040/At2g48050 (F4IN58) - Piezo-type mechanosensitive ion channel homolog - Arabidopsis thaliana (Mouse-ear cress) - 30 TMS
  PMIDs: 10617197
  Pfam: PF12166

1.A.75.1.5  Piezo_RRas_bdg domain-containing protein of 2544 aas and ~ 40 TMSs.
  Example: Piezo homolog of Paramecium tetraurelia (A0EF36) [Ciliates]
  Protein: GSPATT00026250001 (A0EF36) - Chromosome undetermined scaffold_92, whole genome shotgun sequence - Paramecium tetraurelia - 41 TMS
  PMIDs: 17086204
  Pfam: PF12166

1.A.75.1.6  Piezo-like protein of 2724 aas and ~ 43 TMSs (Prole and Taylor 2013).
  Example: Piezo of Trypanosoma cruzi (Q4E330) [Euglenozoa]
  Protein: Q4E330 - Putative uncharacterized protein - Trypanosoma cruzi (strain CL Brener) - 43 TMS
  PMIDs: 16020725
  Pfam: PF12166

1.A.75.1.7  Piezo homologue of 2382 aas and ~ 38 TMSs in a 4 x 9 + 2 TMS arrangement.
  Example: Piezo homologue of Ascaris suum (F1KQU6) [Animals]
  Substrates: cation
  Protein: F1KPQ0 - Piezo-type mechanosensitive ion channel component - Ascaris suum (Pig roundworm) - 37 TMS - Membrane / Multi-pass membrane protein

1.A.75.1.8  Mechanosensitive piezo channel protein, isoform a, of 2438 aas. The C-terminal extracellular domain (before the last TMS) has a β-sandwich fold (Kamajaya et al. 2014). It coordinates multiple reproductive tissues to govern ovulation (Bai et al. 2020).
  Example: Piezo of Caenorhabditis elegans [Animals]
  Substrates: cation
  Protein: pezo-1 (Q17897) - Piezo-type mechanosensitive ion channel component 1 - Caenorhabditis elegans - 39 TMS

1.A.75.1.9  Piezo channel of 2013 aas and about 21 TMSs.
  Example: Piezo of Schistosoma mansoni (Blood fluke)
  Protein: G7YE70 - Piezo-type mechanosensitive ion channel component - Clonorchis sinensis (Chinese liver fluke) - 39 TMS - Membrane / Multi-pass membrane protein

1.A.75.1.10  Piezo channel of 2470 aas
  Example: Piezo of Paramecium tetraurelia
  Protein: GSPATT00013917001 (A0D620) - Uncharacterized protein - Paramecium tetraurelia - 28 TMS

1.A.75.1.11  Piezo channel of 2598 aas (Prole and Taylor 2013).
  Example: Piezo of Trypanosoma cruzi
  Protein: Q4DXU9 - Uncharacterized protein - Trypanosoma cruzi (strain CL Brener) - 43 TMS

1.A.75.1.12  Piezo-like channel protein of 2533 aas and ~42 TMSs.
  Example: Piezo protein of Leishmania donovani
  Substrates: cation
  Protein: E9BU59 - Hypothetical transmembrane protein - Leishmania donovani (strain BPK282A1) - 44 TMS - Membrane / Multi-pass membrane protein

1.A.75.1.13  Uncharacterized piezo channel homologue of 1931 aas and ~ 37 putative TMSs.
  Example: UP of Bodo saltans
  Protein: CUG89832.1 - membrane-associated protein, putative - Bodo saltans - 31 TMS

1.A.75.1.14  Piezo1 (Fam38a) of 2547 aas and ~ 38 TMSs. The three-bladed propeller-like cryoEM structure and its mechanotransduction components are known (Zhao et al. 2018). There are nine repeat units consisting of four transmembrane helices, each of which is termed a transmembrane helical unit (THU). These assemble into a highly curved blade-like structure. The last transmembrane helix encloses a hydrophobic pore, followed by three intracellular fenestration sites and side portals that contain pore-property-determining residues. The central region forms a 90 Å-long intracellular beam-like structure, which undergoes a lever-like motion to connect the THUs to the pore via the interfaces of the C-terminal domain, the anchor-resembling domain and the outer helix. Deleting extracellular loops in the distal THUs or mutating single residues in the beam impairs the mechanical activation of Piezo1. Thus, Piezo1 possesses a 38-transmembrane-helix topology with mechanotransduction components that enable a lever-like mechanogating mechanism (Zhao et al. 2018). The Piezo1 pore remains fully open if only one of the three subunits is activate, for example by binding the agonist, Yoda1 (Lacroix et al. 2018). Piezo1 mediates endothelial atherogenic inflammatory responses via regulation of YAP/TAZ activation (Yang et al. 2021). PIEZO1 mediates periostin+ myofibroblast activation and pulmonary fibrosis in mice (Xu et al. 2025).
  Example: Piezo1 of Mus musculus
  Substrates: cation
  Protein: Piezo1 (E2JF22) - Piezo-type mechanosensitive ion channel component 1 - Mus musculus (Mouse) - 39 TMS - Endoplasmic reticulum membrane / Multi-pass membrane protein
  Structures: 3JAC, 4RAX, 5Z10, 6B3R, 6BPZ, 6LQI

1.A.75.1.15  Piezo-type mechanosensitive ion channel component 2 of 2023 aas and ~ 31 putative TMSs. G. soya and other plants often have multiple Piezo proteins.
  Example: Piezo of Glycine soja
  Protein: KHN03769.1 - Piezo-type mechanosensitive ion channel component 2 - Glycine soja - 22 TMS

1.A.75.1.16  Uncharacterized protein of 2321 aas and ~35 TMSs.
  Example: UP of Stentor coeruleus
  Protein: OMJ81198.1 - hypothetical protein SteCoe_18374 - Stentor coeruleus - 37 TMS

1.A.75.1.17  Piezo homologue of 3315 aas and ~48 TMSs.
  Example: Piezo of Vitrella brassicaformis
  Protein: CEL94374.1 - unnamed protein product - Vitrella brassicaformis CCMP3155 - 40 TMS

1.A.75.1.18  Piezo homologue of 2620 aas and ~47 TMSs.
  Example: Piezo of Leptomonas pyrrhocoris
  Protein: XP_015659765.1 - putative transmembrane protein - Leptomonas pyrrhocoris - 27 TMS

1.A.75.1.19  Fibronectin, type III of 2452 aas and ~38 TMSs iin a 4 x 9 + 2 TMS arrangement.
  Example: Piezo homologue of Ostreococcus tauri
  Protein: XP_022839111.1 - Fibronectin, type III - Ostreococcus tauri - 28 TMS

1.A.75.1.20  Piezo homologue of 2888 aas and ~40 TMSs.
  Example: Piezo of Pseudocohnilembus persalinus
  Protein: KRX01930.1 - hypothetical protein PPERSA_05769 - Pseudocohnilembus persalinus - 36 TMS

1.A.75.1.21  Piezo homologue of 2401 aas and ~ 38 TMSs.
  Example: Piezo of Entamoeba histolytica
  Protein: C4LXG0 - Uncharacterized protein - Entamoeba histolytica - 38 TMS

1.A.75.1.22  Piezo2-like protein of 2811 aas and ~ 40 TMSs.
  Example: Piezo2 of Nannochloropsis gaditana
  Substrates: cation
  Protein: EWM21785.1 - piezo2-like protein - Nannochloropsis gaditana - 38 TMS

1.A.75.1.23  Uncharacterized protein of 2710 aas and ~ 40 TMSs.
  Example: UP of Aphanomyces invadans
  Protein: XP_008875123.1 - hypothetical protein H310_10493 - Aphanomyces invadans - 36 TMS

1.A.75.1.24  Uncharacterized protein of 2121 aas and ~ 42 TMSs, possibly with 10 4 TMS repeats.
  Example: UP of Tritrichomonas foetus
  Protein: OHT13687.1 - hypothetical protein TRFO_16122 - Tritrichomonas foetus - 44 TMS

1.A.75.1.25  Piezo-type mechanosensitive ion channel homolog isoform X1 of 2572 aas and ~38 TMSs with nine 2 + 1 + 1 TMS repeat units followed by 2 C-terminal TMSs that comprise the channel. It modulates vacuole morphology during tip growth (Radin et al. 2021).
  Example: Piezo 1 of Physcomitrium patens (moss)
  Substrates: cation
  Protein: XP_024369685 - XP_024369685.1 piezo-type mechanosensitive ion channel homolog isoform X1 - Physcomitrium patens - 40 TMS

1.A.75.1.26  
  Substrates: inorganic cation
  Protein: CAP2923382.1